MAPKAPK3 (mitogen-activated protein kinase-activated protein kinase 3)
Signalling relations curated in SPIKE. Organism: Homo sapiens.

Downstream: MAPKAPK3 activates (+) HSPB2 by phosphorylation [Lanneau 2008, PMID 18266962]
Downstream: MAPKAPK3 activates (+) HSPB1 by phosphorylation [Lanneau 2008, PMID 18266962]
Interacts with: MAPK13 (IP) [PMID 16189514]; MAPK14 (IP) [PMID 16189514]